TIAM2 (Homo sapiens): relations recorded in Comparative Toxicogenomics Database
Gene-to-gene relations here were derived automatically, often by joining two papers through a shared chemical. They need not mean that one gene acts on the other.

TIAM2 has its expression controlled by PPARA [PMID 19710929, 20110263]; TGFB1 [PMID 30165855].
TIAM2 is affected by 17beta-estradiol [PMID 22217510, 30165855]; 2-methylcholine [PMID 21179406]; CGP 52608 [PMID 28238834]; FR900359 [PMID 37730182]; N(alpha)-methyl-L-tryptophan [PMID 31054353]; S-(1,2-dichlorovinyl)-L-cysteine [PMID 35811015]; acrylamide [PMID 32763439]; aflatoxin B1 [PMID 22100608, 27153756, 31555880]; amosite asbestos [PMID 29626692]; aristolochic acid A [PMID 33212167]; benzo[a]pyrene [PMID 20064835, 26238291, 27901495, 31555880]; bisphenol A [PMID 31601247]; carbamazepine [PMID 25979313]; cisplatin [PMID 27392435]; crocidolite asbestos [PMID 29626692]; cyclosporin A [PMID 27989131]; doxorubicin [PMID 29803840]; formaldehyde [PMID 23649840]; ivermectin [PMID 32959892]; lead(0) [PMID 28903495]; lipopolysaccharide [PMID 35811015]; norethisterone acetate [PMID 22217510]; phenylmercury acetate [PMID 26272509]; pirinixic acid [PMID 19710929]; potassium chromate [PMID 22714537].
TIAM2 is affected by sunitinib [PMID 31533062]; trichostatin A [PMID 24935251]; valproic acid [PMID 25979313, 26272509, 28001369, 29154799, 29501571].
TIAM2 is in a complex with RORA.